Trichlorfon
Schistosoma haematobium, Comparative Toxicogenomics Database, MeSH D014236

Trichlorfon results in decreased activity of protein:
- ACHE (PMID 4656609)
